inositol diphosphates biosynthesis

9 reactions in ModelSEED biochemistry, ordered through shared intermediates.

1. ATP:1D-myo-inositol 1,3,4,5,6-pentakisphosphate 2-phosphotransferase (rxn03519): ATP + Inositol 1,3,4,5,6-pentakisphosphate => ADP + H+ + Phytate. EC 2.7.1.158; dG'0 -8.8 +/- 0.4 kcal/mol (eQuilibrator)
2. ATP:1D-myo-inositol-hexakisphosphate phosphotransferase (rxn04039): ATP + Phytate <=> ADP + 1-Diphosinositol pentakisphosphate. EC 2.7.4.21
3. RXN-10974.c (rxn21273): ATP + H+ + 1-Diphosinositol pentakisphosphate <=> ADP + 1,5-bisdiphosphoinositol-1D-myo-inositol (2,3,4,6)tetrakisphosphate. EC 2.7.4.24; dG'0 3.0 +/- 0.7 kcal/mol (eQuilibrator)
4. PP-IP5 kinase (rxn17703): ATP + H+ + 5-PP-InsP5 <=> ADP + 1,5-bisdiphosphoinositol-1D-myo-inositol (2,3,4,6)tetrakisphosphate. EC 2.7.4.24; dG'0 3.0 +/- 0.7 kcal/mol (eQuilibrator)
5. ATP:1D-myo-inositol-hexakisphosphate 5-phosphotransferase (rxn24025): ATP + H+ + Inositol 1,3,4,5,6-pentakisphosphate <=> ADP + DIPHOSPHO-1D-MYO-INOSITOL-TETRAKISPHOSPH. EC 2.7.4.21; dG'0 3.0 +/- 0.7 kcal/mol (eQuilibrator)
6. ATP:1D-myo-inositol-hexakisphosphate 5-phosphotransferase (rxn13385): ATP + Phytate <=> ADP + 5-PP-InsP5. EC 2.7.4.21
7. RXN-10979.c (rxn21279): ATP + H+ + 5-PP-InsP5 <=> ADP + 3,5-bisdiphosphoinositol-1D-myo-inositol (2,3,4,6)tetrakisphosphate. EC 2.7.4.24; dG'0 3.0 +/- 0.7 kcal/mol (eQuilibrator)
8. RXN-10973.c (rxn21271): ATP + H+ + 3-PP-InsP5 <=> ADP + 3,5-bisdiphosphoinositol-1D-myo-inositol (2,3,4,6)tetrakisphosphate. EC 2.7.4.24; dG'0 3.0 +/- 0.7 kcal/mol (eQuilibrator)
9. RXN-10971.c (rxn21270): ATP + Phytate <=> ADP + 3-PP-InsP5. EC 2.7.4.21

Classes: Cyclitol Biosynthesis; Sugar Alcohol Biosynthesis; Sugar Derivative Biosynthesis; Phospholipid Biosynthesis; Fatty Acid and Lipid Biosynthesis; Secondary Metabolite Biosynthesis

Contained in: superpathway of inositol phosphate compounds